Organism: Homo sapiens
Type: enzyme
Location: Membrane; Multi-pass membrane protein
General function: Involved in transport
Specific function: High-affinity, low capacity permease involved in the transport of the cationic amino acids (arginine, lysine and ornithine) in non-hepatic tissues. May also function as an ecotropic retroviral leukemia receptor
Domains: AA_permease (PF00324)

## Associated metabolites
L-Arginine; Ornithine (PMID 15491978, 17065601, 16703566)

## Gene Ontology
Component: integral to membrane; intrinsic to membrane; membrane part; membrane; cell part
Function: amine transmembrane transporter activity; transmembrane transporter activity; amino acid transmembrane transporter activity; active transmembrane transporter activity; transporter activity
Process: transmembrane transport; amine transport; amino acid transport; transport; establishment of localization

## References
PMID 19349973, PMID 15489334, PMID 15057823, PMID 1718082, PMID 1348489, PMID 10485994

Protein: High affinity cationic amino acid transporter 1 (gene SLC7A1, UniProt P30825, HMDBP03222, locus 13q12-q14); also called CAT-1, CAT1, ERR, Ecotropic retroviral leukemia receptor homolog, Ecotropic retrovirus receptor homolog, Solute carrier family 7 member 1, System Y+ basic amino acid transporter